Pathway figure: Schematic illustration of currently evaluated compounds interfering with JAK/STAT signaling in the context of colitis and CAC
Paper: Integrating Immunologic Signaling Networks: The JAK/STAT Pathway in Colitis and Colitis-Associated Cancer. Sebastian Zundler, et al. Vaccines (Basel). 2016 Mar;4(1):5. PMC4810057, F3

Caption: Schematic illustration of currently evaluated compounds interfering with JAK/STAT signaling in the context of colitis and CAC. An aberrant immune response essentially contributes to colitis and many of the responsible cytokines signal through JAKs, which are targeted by tofacitinib, perfecitinib and GLPG-0634. IL-6/STAT3 signaling is believed to lead to development of CAC, and inhibiting IL-6 or its receptor might therefore prevent malignant transformation. JAK inhibition by ruxolitinib might become an option in manifest CRC.
